Azelaic acid Drug Metabolism Action Pathway (PW144665)

Organism: Homo sapiens
Category: Drug Action

Compounds and other labels in the diagram:
Azelaic acid